EBF1 (early B-cell factor 1)
Signalling relations curated in SPIKE. Organism: Homo sapiens.

- Interacts with: ZNF423 (IP) [PMID 16713569]; BCL6 (Y2H) [PMID 17145710]